A KEGG ortholog group

[Reactions catalysed]
- 7,8-Dihydroneopterin <=> Glycolaldehyde + 6-(Hydroxymethyl)-7,8-dihydropterin (R03504)

[Pathways]
- Folate biosynthesis (map00790)
- Metabolic pathways (map01100)

[Functional classification]
- Enzymes > 4. Lyases > 4.1  Carbon-carbon lyases > 4.1.2  Aldehyde-lyases > 4.1.2.25  this ortholog

The ortholog described above: dihydroneopterin aldolase
KEGG ortholog K09739
Symbol: mptD
EC: 4.1.2.25

[Cross-references]
- COG: COG2098
- GO: 0004150

[References]
- Wang Y et al. Biochemical characterization of a dihydroneopterin aldolase used for methanopterin biosynthesis in methanogens. J Bacteriol 196:3191-8 (2014) doi:10.1128/JB.01812-14
